# 2,4,5-Tribromo-1-(4-chlorobenzoyl)imidazole
KEGG compound C11128

## Properties
- Formula: C10H4Br3ClN2O
- Exact mass: 439.7562
- Mol weight: 443.3166

## Cross-references
- CAS: 15287-32-8
- PubChem: 13310
- ChEBI: 894
- NIKKAJI: J1.567.258G
